Sodium Chloride, Dietary (part 2 of 2)
Rattus norvegicus, Comparative Toxicogenomics Database, MeSH D017673

- [Desoxycorticosterone co-treated with Sodium Chloride, Dietary] results in increased expression of SPP1 mRNA (PMID 21135038)
- [Desoxycorticosterone co-treated with Sodium Chloride, Dietary] results in increased expression of SPP1 protein (PMID 21135038)
- Mineralocorticoid Receptor Antagonists inhibits the reaction [[Desoxycorticosterone co-treated with Sodium Chloride, Dietary] results in increased expression of SPP1 mRNA] (PMID 21135038)
- Sodium Chloride, Dietary promotes the reaction [phorbol-12,13-didecanoate results in increased secretion of TAC1 protein alternative form] (PMID 19075100)
- [Aldosterone co-treated with Sodium Chloride, Dietary] results in increased expression of TGFB1 mRNA (PMID 27773435)
- Eplerenone inhibits the reaction [[Aldosterone co-treated with Sodium Chloride, Dietary] results in increased expression of TGFB1 mRNA] (PMID 27773435)
- TGFB1 protein affects the susceptibility to Sodium Chloride, Dietary (PMID 23249995)
- Amitrole promotes the reaction [Sodium Chloride, Dietary results in increased expression of TH protein] (PMID 25891026)
- catalase-polyethylene glycol inhibits the reaction [Sodium Chloride, Dietary results in increased expression of TH protein] (PMID 25891026)
- [Desoxycorticosterone co-treated with Sodium Chloride, Dietary] results in increased expression of TNC mRNA (PMID 21135038)
- Mineralocorticoid Receptor Antagonists inhibits the reaction [[Desoxycorticosterone co-treated with Sodium Chloride, Dietary] results in increased expression of TNC mRNA] (PMID 21135038)
- Spironolactone inhibits the reaction [[Desoxycorticosterone co-treated with Sodium Chloride, Dietary] results in increased expression of TNC mRNA] (PMID 21135038)
- [Aldosterone co-treated with Sodium Chloride, Dietary] results in increased expression of TNF mRNA (PMID 27773435)
- Eplerenone inhibits the reaction [[Aldosterone co-treated with Sodium Chloride, Dietary] results in increased expression of TNF mRNA] (PMID 27773435)
- [Desoxycorticosterone Acetate co-treated with Sodium Chloride, Dietary co-treated with Potassium Chloride] results in increased expression of TP53 mRNA (PMID 22228705)
- [Desoxycorticosterone Acetate co-treated with Sodium Chloride, Dietary co-treated with Potassium Chloride] results in increased expression of TPM1 mRNA (PMID 22228705)
- [Desoxycorticosterone Acetate co-treated with Sodium Chloride, Dietary co-treated with Potassium Chloride] results in decreased expression of UMOD mRNA (PMID 22228705)

Effects on cell and tissue processes:
- [Desoxycorticosterone Acetate co-treated with Sodium Chloride, Dietary] results in decreased activation of protein kinase activity, in Heart (PMID 30290168)
- [[Desoxycorticosterone Acetate co-treated with Sodium Chloride, Dietary] results in decreased activation of protein kinase activity] which results in decreased AMP-activated protein kinase activity, in Heart (PMID 30290168)
- Metformin inhibits the reaction [[Desoxycorticosterone Acetate co-treated with Sodium Chloride, Dietary] results in decreased activation of protein kinase activity], in Heart (PMID 30290168)
- Metformin inhibits the reaction [[[Desoxycorticosterone Acetate co-treated with Sodium Chloride, Dietary] results in decreased activation of protein kinase activity] which results in decreased AMP-activated protein kinase activity], in Heart (PMID 30290168)
- [Water deficiency co-treated with Sodium Chloride, Dietary deficiency] results in decreased adult feeding behavior (PMID 26468265)
- Piracetam inhibits the reaction [[[Sodium Chloride, Dietary co-treated with Cholesterol, Dietary co-treated with Coconut Oil] affects amyloid-beta metabolic process] which results in increased abundance of amyloid beta-protein (1-42)], in Serum (PMID 28441890)
- Piracetam inhibits the reaction [[[Sodium Chloride, Dietary co-treated with Cholesterol, Dietary co-treated with Coconut Oil] affects amyloid-beta metabolic process] which results in increased abundance of amyloid beta-protein (1-42)], in Brain (PMID 28441890)
- [Rosuvastatin Calcium co-treated with Piracetam] inhibits the reaction [[[Sodium Chloride, Dietary co-treated with Cholesterol, Dietary co-treated with Coconut Oil] affects amyloid-beta metabolic process] which results in increased abundance of amyloid beta-protein (1-42)], in Serum (PMID 28441890)
- [Rosuvastatin Calcium co-treated with Piracetam] inhibits the reaction [[[Sodium Chloride, Dietary co-treated with Cholesterol, Dietary co-treated with Coconut Oil] affects amyloid-beta metabolic process] which results in increased abundance of amyloid beta-protein (1-42)], in Brain (PMID 28441890)
- Rosuvastatin Calcium inhibits the reaction [[[Sodium Chloride, Dietary co-treated with Cholesterol, Dietary co-treated with Coconut Oil] affects amyloid-beta metabolic process] which results in increased abundance of amyloid beta-protein (1-42)], in Serum (PMID 28441890)
- Rosuvastatin Calcium inhibits the reaction [[[Sodium Chloride, Dietary co-treated with Cholesterol, Dietary co-treated with Coconut Oil] affects amyloid-beta metabolic process] which results in increased abundance of amyloid beta-protein (1-42)], in Brain (PMID 28441890)
- [Sodium Chloride, Dietary co-treated with Cholesterol, Dietary co-treated with Coconut Oil] affects amyloid-beta metabolic process, in Serum (PMID 28441890)
- [Sodium Chloride, Dietary co-treated with Cholesterol, Dietary co-treated with Coconut Oil] affects amyloid-beta metabolic process, in Brain (PMID 28441890)
- [[Sodium Chloride, Dietary co-treated with Cholesterol, Dietary co-treated with Coconut Oil] affects amyloid-beta metabolic process] which results in increased abundance of amyloid beta-protein (1-42), in Serum (PMID 28441890)
- [[Sodium Chloride, Dietary co-treated with Cholesterol, Dietary co-treated with Coconut Oil] affects amyloid-beta metabolic process] which results in increased abundance of amyloid beta-protein (1-42), in Brain (PMID 28441890)
- bisphenol A affects the reaction [[Drinking Water deficiency affects behavioral response to water deprivation] which affects the uptake of Sodium Chloride, Dietary] (PMID 35644309)
- [Drinking Water deficiency affects behavioral response to water deprivation] which affects the uptake of Sodium Chloride, Dietary (PMID 35644309)
- Chlorodiphenyl (54% Chlorine) inhibits the reaction [[Sodium Chloride, Dietary results in increased cellular hyperosmotic salinity response] which results in increased expression of AVP mRNA], in Paraventricular Hypothalamic Nucleus, Neuroendocrine Cells (PMID 28579251)
- Chlorodiphenyl (54% Chlorine) inhibits the reaction [[Sodium Chloride, Dietary results in increased cellular hyperosmotic salinity response] which results in increased expression of AVP mRNA], in Supraoptic Nucleus, Neuroendocrine Cells (PMID 28579251)
- Chlorodiphenyl (54% Chlorine) inhibits the reaction [[Sodium Chloride, Dietary results in increased cellular hyperosmotic salinity response] which results in increased expression of AVP protein], in Paraventricular Hypothalamic Nucleus, Neuroendocrine Cells (PMID 28579251)
- Chlorodiphenyl (54% Chlorine) inhibits the reaction [[Sodium Chloride, Dietary results in increased cellular hyperosmotic salinity response] which results in increased expression of AVP protein], in Supraoptic Nucleus, Neuroendocrine Cells (PMID 28579251)
- pentabromodiphenyl ether inhibits the reaction [[Sodium Chloride, Dietary results in increased cellular hyperosmotic salinity response] which results in increased expression of AVP protein], in Paraventricular Hypothalamic Nucleus, Neuroendocrine Cells (PMID 28579251)
- pentabromodiphenyl ether inhibits the reaction [[Sodium Chloride, Dietary results in increased cellular hyperosmotic salinity response] which results in increased expression of AVP protein], in Supraoptic Nucleus, Neuroendocrine Cells (PMID 28579251)
- Sodium Chloride, Dietary results in increased cellular hyperosmotic salinity response, in Paraventricular Hypothalamic Nucleus, Neuroendocrine Cells (PMID 28579251)
- Sodium Chloride, Dietary results in increased cellular hyperosmotic salinity response, in Supraoptic Nucleus, Neuroendocrine Cells (PMID 28579251)
- [Sodium Chloride, Dietary results in increased cellular hyperosmotic salinity response] which results in increased expression of AVP mRNA, in Paraventricular Hypothalamic Nucleus, Neuroendocrine Cells (PMID 28579251)
- [Sodium Chloride, Dietary results in increased cellular hyperosmotic salinity response] which results in increased expression of AVP mRNA, in Supraoptic Nucleus, Neuroendocrine Cells (PMID 28579251)
- [Sodium Chloride, Dietary results in increased cellular hyperosmotic salinity response] which results in increased expression of AVP protein, in Paraventricular Hypothalamic Nucleus, Neuroendocrine Cells (PMID 28579251)
- [Sodium Chloride, Dietary results in increased cellular hyperosmotic salinity response] which results in increased expression of AVP protein, in Supraoptic Nucleus, Neuroendocrine Cells (PMID 28579251)
- [Rosuvastatin Calcium co-treated with Piracetam] inhibits the reaction [[[Sodium Chloride, Dietary co-treated with Cholesterol, Dietary co-treated with Coconut Oil] affects cholesterol metabolic process] which results in increased abundance of Cholesterol], in Serum (PMID 28441890)
- Rosuvastatin Calcium inhibits the reaction [[[Sodium Chloride, Dietary co-treated with Cholesterol, Dietary co-treated with Coconut Oil] affects cholesterol metabolic process] which results in increased abundance of Cholesterol], in Serum (PMID 28441890)
- [Sodium Chloride, Dietary co-treated with Cholesterol, Dietary co-treated with Coconut Oil] affects cholesterol metabolic process, in Serum (PMID 28441890)
- [[Sodium Chloride, Dietary co-treated with Cholesterol, Dietary co-treated with Coconut Oil] affects cholesterol metabolic process] which results in increased abundance of Cholesterol, in Serum (PMID 28441890)
- [Sodium Chloride, Dietary co-treated with Cholesterol, Dietary co-treated with Coconut Oil] results in decreased cognition (PMID 28441890)
- AM 251 inhibits the reaction [[Water deficiency co-treated with Sodium Chloride, Dietary deficiency] results in increased drinking behavior] (PMID 26468265)
- arachidonyl-2-chloroethylamide promotes the reaction [[Water deficiency co-treated with Sodium Chloride, Dietary deficiency] results in increased drinking behavior] (PMID 26468265)
- bisphenol A affects the reaction [Sodium Chloride, Dietary deficiency affects drinking behavior] (PMID 35644309)
- [Desoxycorticosterone Acetate co-treated with Sodium Chloride, Dietary] results in increased drinking behavior (PMID 30290168)
- Sodium Chloride, Dietary deficiency affects drinking behavior (PMID 35644309)
- [Water deficiency co-treated with Sodium Chloride, Dietary deficiency] results in increased drinking behavior (PMID 26468265)
- cyclohexyl carbamic acid 3'-carbamoylbiphenyl-3-yl ester promotes the reaction [[Desoxycorticosterone Acetate co-treated with Sodium Chloride, Dietary] results in increased establishment of protein localization to membrane], in Kidney, Cell Membrane (PMID 30502333)
- [Desoxycorticosterone Acetate co-treated with Sodium Chloride, Dietary] results in increased establishment of protein localization to membrane, in Kidney, Cell Membrane (PMID 30502333)
- GYY 4137 inhibits the reaction [Sodium Chloride, Dietary results in decreased hydrogen sulfide biosynthetic process], in Paraventricular Hypothalamic Nucleus (PMID 28185984)
- Hydroxylamine promotes the reaction [Sodium Chloride, Dietary results in decreased hydrogen sulfide biosynthetic process], in Paraventricular Hypothalamic Nucleus (PMID 28185984)
- Sodium Chloride, Dietary results in decreased hydrogen sulfide biosynthetic process, in Paraventricular Hypothalamic Nucleus (PMID 28185984)
- cyclohexyl carbamic acid 3'-carbamoylbiphenyl-3-yl ester promotes the reaction [[Desoxycorticosterone Acetate co-treated with Sodium Chloride, Dietary] results in increased lipid oxidation], in Kidney (PMID 30502333)
- cyclohexyl carbamic acid 3'-carbamoylbiphenyl-3-yl ester promotes the reaction [[[Desoxycorticosterone Acetate co-treated with Sodium Chloride, Dietary] results in increased lipid oxidation] which results in increased abundance of 4-hydroxy-2-hexenal], in Kidney (PMID 30502333)
- [Desoxycorticosterone Acetate co-treated with Sodium Chloride, Dietary] results in increased lipid oxidation, in Kidney (PMID 30502333)
- [[Desoxycorticosterone Acetate co-treated with Sodium Chloride, Dietary] results in increased lipid oxidation] which results in increased abundance of 4-hydroxy-2-hexenal, in Kidney (PMID 30502333)
- Piracetam inhibits the reaction [[Sodium Chloride, Dietary co-treated with Cholesterol, Dietary co-treated with Coconut Oil] results in decreased locomotion involved in locomotory behavior] (PMID 28441890)
- [Rosuvastatin Calcium co-treated with Piracetam] inhibits the reaction [[Sodium Chloride, Dietary co-treated with Cholesterol, Dietary co-treated with Coconut Oil] results in decreased locomotion involved in locomotory behavior] (PMID 28441890)
- Rosuvastatin Calcium inhibits the reaction [[Sodium Chloride, Dietary co-treated with Cholesterol, Dietary co-treated with Coconut Oil] results in decreased locomotion involved in locomotory behavior] (PMID 28441890)
- [Sodium Chloride, Dietary co-treated with Cholesterol, Dietary co-treated with Coconut Oil] results in decreased locomotion involved in locomotory behavior (PMID 28441890)
- cyclohexyl carbamic acid 3'-carbamoylbiphenyl-3-yl ester promotes the reaction [[Desoxycorticosterone Acetate co-treated with Sodium Chloride, Dietary] results in increased membrane lipid metabolic process], in Kidney, Cell Membrane (PMID 30502333)
- cyclohexyl carbamic acid 3'-carbamoylbiphenyl-3-yl ester promotes the reaction [[[Desoxycorticosterone Acetate co-treated with Sodium Chloride, Dietary] results in increased membrane lipid metabolic process] which results in decreased abundance of Phospholipids], in Kidney, Cell Membrane (PMID 30502333)
- [Desoxycorticosterone Acetate co-treated with Sodium Chloride, Dietary] results in increased membrane lipid metabolic process, in Kidney, Cell Membrane (PMID 30502333)
- [[Desoxycorticosterone Acetate co-treated with Sodium Chloride, Dietary] results in increased membrane lipid metabolic process] which results in decreased abundance of Phospholipids, in Kidney, Cell Membrane (PMID 30502333)
- cyclohexyl carbamic acid 3'-carbamoylbiphenyl-3-yl ester promotes the reaction [[Desoxycorticosterone Acetate co-treated with Sodium Chloride, Dietary] results in increased N-acetylneuraminate metabolic process], in Kidney, Cell Membrane (PMID 30502333)
- cyclohexyl carbamic acid 3'-carbamoylbiphenyl-3-yl ester promotes the reaction [[[Desoxycorticosterone Acetate co-treated with Sodium Chloride, Dietary] results in increased N-acetylneuraminate metabolic process] which results in increased abundance of N-Acetylneuraminic Acid], in Kidney, Cell Membrane (PMID 30502333)
- [Desoxycorticosterone Acetate co-treated with Sodium Chloride, Dietary] results in increased N-acetylneuraminate metabolic process, in Kidney, Cell Membrane (PMID 30502333)
- [[Desoxycorticosterone Acetate co-treated with Sodium Chloride, Dietary] results in increased N-acetylneuraminate metabolic process] which results in increased abundance of N-Acetylneuraminic Acid, in Kidney, Cell Membrane (PMID 30502333)
- [Desoxycorticosterone Acetate co-treated with Sodium Chloride, Dietary] results in increased negative regulation of multicellular organism growth, in Body Regions (PMID 30290168)
- Metformin inhibits the reaction [[Desoxycorticosterone Acetate co-treated with Sodium Chloride, Dietary] results in increased negative regulation of multicellular organism growth], in Body Regions (PMID 30290168)
- [IGF2R protein alternative form results in increased susceptibility to Sodium Chloride, Dietary] which results in increased negative regulation of phosphatidylinositol 3-kinase activity, in Myocytes, Cardiac (PMID 30450786)
- Sodium Chloride, Dietary results in increased negative regulation of protein kinase B signaling, in Myocytes, Cardiac (PMID 30450786)
- [Desoxycorticosterone Acetate co-treated with Sodium Chloride, Dietary] results in increased negative regulation of relaxation of cardiac muscle, in Heart Ventricles (PMID 30290168)
- Metformin inhibits the reaction [[Desoxycorticosterone Acetate co-treated with Sodium Chloride, Dietary] results in increased negative regulation of relaxation of cardiac muscle], in Heart Ventricles (PMID 30290168)
- GYY 4137 inhibits the reaction [Sodium Chloride, Dietary results in increased norepinephrine biosynthetic process], in Plasma (PMID 28185984)
- Hydroxylamine promotes the reaction [Sodium Chloride, Dietary results in increased norepinephrine biosynthetic process], in Plasma (PMID 28185984)
- Sodium Chloride, Dietary results in increased norepinephrine biosynthetic process, in Plasma (PMID 28185984)
- [Desoxycorticosterone Acetate co-treated with Sodium Chloride, Dietary] results in increased positive regulation of angiotensin-activated signaling pathway, in Cardiovascular System (PMID 30290168)
- [[Desoxycorticosterone Acetate co-treated with Sodium Chloride, Dietary] results in increased positive regulation of angiotensin-activated signaling pathway] which results in increased positive regulation of cardiac muscle contraction, in Heart Ventricles (PMID 30290168)
- [[Desoxycorticosterone Acetate co-treated with Sodium Chloride, Dietary] results in increased positive regulation of angiotensin-activated signaling pathway] which results in increased positive regulation of systemic arterial blood pressure, in Blood Vessels (PMID 30290168)
- IGF2R protein alternative form promotes the reaction [Sodium Chloride, Dietary results in increased positive regulation of apoptotic process], in Myocytes, Cardiac (PMID 30450786)
- Sodium Chloride, Dietary results in increased positive regulation of apoptotic process, in Myocytes, Cardiac (PMID 30450786)
- 2-tert-butylhydroquinone inhibits the reaction [Sodium Chloride, Dietary results in increased positive regulation of heart rate], in Heart (PMID 28844481)
- Sodium Chloride, Dietary results in increased positive regulation of heart rate, in Heart (PMID 28844481)
- 2-tert-butylhydroquinone inhibits the reaction [Sodium Chloride, Dietary results in increased positive regulation of NF-kappaB transcription factor activity], in Paraventricular Hypothalamic Nucleus (PMID 28844481)
- Sodium Chloride, Dietary results in increased positive regulation of NF-kappaB transcription factor activity, in Paraventricular Hypothalamic Nucleus (PMID 28844481)
- 2-tert-butylhydroquinone inhibits the reaction [Sodium Chloride, Dietary results in increased positive regulation of norepinephrine secretion], in Plasma (PMID 28844481)
- Sodium Chloride, Dietary results in increased positive regulation of norepinephrine secretion, in Plasma (PMID 28844481)
- 2-tert-butylhydroquinone inhibits the reaction [Sodium Chloride, Dietary results in increased positive regulation of reactive oxygen species biosynthetic process], in Paraventricular Hypothalamic Nucleus (PMID 28844481)
- Sodium Chloride, Dietary results in increased positive regulation of reactive oxygen species biosynthetic process, in Paraventricular Hypothalamic Nucleus (PMID 28844481)
- [Desoxycorticosterone Acetate co-treated with Sodium Chloride, Dietary co-treated with Potassium Chloride] affects positive regulation of systemic arterial blood pressure, in Tail, Arteries (PMID 22228705)
- [Desoxycorticosterone Acetate co-treated with Sodium Chloride, Dietary] results in increased positive regulation of systemic arterial blood pressure, in Cardiovascular System (PMID 30502333)
- Acarbose inhibits the reaction [[Dietary Sucrose co-treated with Sodium Chloride, Dietary] results in decreased positive regulation of urine volume], in Cardiovascular System (PMID 9313782)
- [Desoxycorticosterone Acetate co-treated with Sodium Chloride, Dietary] results in increased positive regulation of urine volume, in Urine (PMID 30290168)
- [Dietary Sucrose co-treated with Sodium Chloride, Dietary] results in decreased positive regulation of urine volume, in Cardiovascular System (PMID 9313782)
- Metformin inhibits the reaction [[Desoxycorticosterone Acetate co-treated with Sodium Chloride, Dietary] results in increased positive regulation of urine volume], in Urine (PMID 30290168)
- 20-hydroxy-5,8,11,14-eicosatetraenoic acid affects the reaction [Sodium Chloride, Dietary affects regulation of blood pressure], in Arteries (PMID 22442195)
- Acarbose inhibits the reaction [[Dietary Sucrose co-treated with Sodium Chloride, Dietary] results in increased regulation of blood pressure], in Cardiovascular System (PMID 9313782)
- [AGT co-treated with Sodium Chloride, Dietary] results in increased regulation of blood pressure, in Cardiovascular System (PMID 16868307)
- [Aldosterone co-treated with Sodium Chloride, Dietary] affects regulation of blood pressure, in Cardiovascular System (PMID 27773435)
- Angiotensin-Converting Enzyme Inhibitors inhibits the reaction [[Sodium Chloride, Dietary co-treated with Desoxycorticosterone] results in increased regulation of blood pressure], in Cardiovascular System (PMID 3894513)
- [Angiotensin-Converting Enzyme Inhibitors inhibits the reaction [[Sodium Chloride, Dietary co-treated with Desoxycorticosterone] results in increased regulation of blood pressure]] which results in decreased abundance of Vasopressins, in Cardiovascular System (PMID 3894513)
- Bosentan inhibits the reaction [[Desoxycorticosterone Acetate co-treated with Sodium Chloride, Dietary] results in increased regulation of blood pressure], in Cardiovascular System (PMID 7721389)
- candesartan inhibits the reaction [[AGT co-treated with Sodium Chloride, Dietary] results in increased regulation of blood pressure], in Cardiovascular System (PMID 16868307)
- Carbachol promotes the reaction [[Desoxycorticosterone co-treated with Sodium Chloride, Dietary] results in increased regulation of blood pressure], in Cardiovascular System (PMID 6697339)
- Clofibrate inhibits the reaction [Sodium Chloride, Dietary results in increased regulation of blood pressure], in Cardiovascular System (PMID 20981147)
- [Desoxycorticosterone Acetate co-treated with Sodium Chloride, Dietary] results in increased regulation of blood pressure, in Cardiovascular System (PMID 7721389)
- [Desoxycorticosterone co-treated with Sodium Chloride, Dietary] results in increased regulation of blood pressure, in Cardiovascular System (PMID 6697339)
- [Dietary Sucrose co-treated with Sodium Chloride, Dietary] results in increased regulation of blood pressure, in Cardiovascular System (PMID 9313782)
- Eplerenone inhibits the reaction [[Aldosterone co-treated with Sodium Chloride, Dietary] affects regulation of blood pressure], in Cardiovascular System (PMID 27773435)
- Mycophenolic Acid inhibits the reaction [[AGT co-treated with Sodium Chloride, Dietary] results in increased regulation of blood pressure], in Cardiovascular System (PMID 16868307)
- Sodium Chloride, Dietary affects regulation of blood pressure, in Arteries (PMID 22442195)
- Sodium Chloride, Dietary affects regulation of blood pressure, in Cardiovascular System (PMID 19211690)
- [Sodium Chloride, Dietary co-treated with Desoxycorticosterone] results in increased regulation of blood pressure, in Cardiovascular System (PMID 3894513)
- [[Sodium Chloride, Dietary co-treated with Desoxycorticosterone] results in increased regulation of blood pressure] which results in increased abundance of Vasopressins, in Cardiovascular System (PMID 3894513)
- Sodium Chloride, Dietary results in increased regulation of blood pressure, in Cardiovascular System (PMID 20981147)
- Testosterone affects the reaction [Sodium Chloride, Dietary affects regulation of blood pressure], in Cardiovascular System (PMID 19211690)
- [Desoxycorticosterone co-treated with Sodium Chloride, Dietary] results in decreased regulation of cell size, in Cerebrum (PMID 2188050)
- Sodium Chloride, Dietary results in increased regulation of heart rate, in Cardiovascular System (PMID 20981147)
- Acarbose inhibits the reaction [[Dietary Sucrose co-treated with Sodium Chloride, Dietary] results in decreased renal sodium excretion], in Cardiovascular System (PMID 9313782)
- [Dietary Sucrose co-treated with Sodium Chloride, Dietary] results in decreased renal sodium excretion, in Cardiovascular System (PMID 9313782)
- AM 251 affects the reaction [[Water deficiency co-treated with Sodium Chloride, Dietary deficiency] affects response to salt stress] (PMID 26468265)
- [Water deficiency co-treated with Sodium Chloride, Dietary deficiency] affects response to salt stress (PMID 26468265)
- Sodium Chloride, Dietary results in increased superoxide anion generation, in Kidney (PMID 26518973)
- Thioctic Acid inhibits the reaction [Sodium Chloride, Dietary results in increased superoxide anion generation], in Kidney (PMID 26518973)
- [AGT co-treated with Sodium Chloride, Dietary] results in increased vasoconstriction, in Kidney Cortex (PMID 16868307)
- candesartan inhibits the reaction [[AGT co-treated with Sodium Chloride, Dietary] results in increased vasoconstriction], in Kidney Cortex (PMID 16868307)
- Mycophenolic Acid inhibits the reaction [[AGT co-treated with Sodium Chloride, Dietary] results in increased vasoconstriction], in Kidney Cortex (PMID 16868307)
- AGT protein modified form inhibits the reaction [Sodium Chloride, Dietary inhibits the reaction [Acetylcholine results in increased vasodilation]], in Middle Cerebral Artery (PMID 23443725)
- Sodium Chloride, Dietary inhibits the reaction [Acetylcholine results in increased vasodilation], in Middle Cerebral Artery (PMID 23443725)
